16-deoxyversicolorin A epoxide (cpd46973) in ModelSEED biochemistry

formula C18H10O7, charge 0, mass 338.273; SMILES O=C1c2cc3c(c(O)c2C(=O)C24OC12C=CCC4=O)[C@@H]1C=CO[C@@H]1O3; InChIKey RRGWPAXNKRQBAM-VSHIDSMCSA-N

MetaCyc CPD-23465

Formed in:
- O2 + Reduced flavin + 16-deoxyversicolorin A <=> H2O + H+ + Flavin + 16-deoxyversicolorin A epoxide (rxn59715)
Consumed in:
- 16-deoxyversicolorin A epoxide <=> (4S,8R)-2,19-dihydroxy-7,9-dioxapentacyclo[10.8.0.03,10.04,8.04,19]icosa-1,3(10),5,11,14,16-hexaene-13,18,20-trione (rxn60477)